AVPR2-OXTR complex
Homo sapiens, CORUM

Oxytocin/vasopressin receptors constitute a subgroup within the family of G-protein-coupled receptors, and include the oxytocin receptor, and the vasopressin receptor subtypes V1a, V1band V2. With the exception of the V2 receptor, which activates adenylyl cyclase in response to agonist binding, the remaining members of this group are able to activate phospholipase C (PMID: 15089977).

Functions: G protein-coupled receptor signaling pathway
Cell line: COS-7 cells
Purification: bioluminescence resonance energy transfer
Reference: PMID 15089977

Subunits (2):
- OXTR (oxytocin receptor): Oxytocin receptor
- AVPR2 (arginine vasopressin receptor 2): Vasopressin V2 receptor
